MNXR148850: alpha-N-acetylneuraminate alpha-2,8-sialyltransferase

Reaction: CMP (MNXM1103302) + GD2 (MNXM736165) = N-Acetyl-D-galactosaminyl-(N-acetylneuraminyl)-D-galactosyl-D-glucosylceramide (MNXM1103863) + CMP-N-acetyl-beta-neuraminate (MNXM1103953)
Not balanced or not checked.
EC numbers: 2.4.3.8 (alpha-N-acetylneuraminate alpha-2,8-sialyltransferase)

The same reaction in each source database:
- KEGG R04632: CMP-N-acetylneuraminate + N-Acetyl-D-galactosaminyl-(N-acetylneuraminyl)-D-galactosyl-D-glucosylceramide <=> CMP + GD2
